Pathway figure: Schematic illustration of the amyloid cascade hypothesis based on the amyloidogenic pathway
Paper: Invasive and non-invasive therapies for Alzheimer’s disease and other amyloidosis. Gaurav Pandey, et al. Biophys Rev. 2020 Oct;12(5):1175-1186. PMC7575678, F2

Caption: A schematic illustration of the amyloid cascade hypothesis based on the amyloidogenic pathway
